Reaction: H+ + NADPH + Prostaglandin D2 <-> NADP+ + Prostaglandin F2 (SABIO-RK)
KEGG Reaction: R02684
MetaNetX Reaction: MNXR107666
Rhea Reaction: 10141
MetaCyc Reaction: 1.1.1.188-RXN

Bos taurus: prostaglandin-F synthase (EC 1.1.1.188), AKR1C3 (P52897). Source: Enzymatic formation of prostaglandin F2 alpha from prostaglandin H2 and D2. Purification and properties of prostaglandin F synthetase from bovine lung (PMID 3858278).
  Prostaglandin D2 + NADPH => NADP+ + Prostaglandin F2; tissue lung; pH 6.5, 37 °C; concentration(NADP+) 8e-05 M, Km(Prostaglandin D2) 0.00012 M, concentration(Prostaglandin D2) 0 to 0.001 M
  Prostaglandin D2 + NADPH => NADP+ + Prostaglandin F2; tissue lung; inhibited by 9,10-Phenanthroquinone; rate law Competitive inhibition; pH 6.5, 37 °C; concentration(9,10-Phenanthroquinone) 0 to 1e-05 M, concentration(Prostaglandin D2) 0.001 M, Ki(9,10-Phenanthroquinone) 1.1e-06 M, concentration(NADP+) 8e-05 M
Homo sapiens: prostaglandin-F synthase (EC 1.1.1.188), AKR1C1 (Q04828). Source: Relationship of human liver dihydrodiol dehydrogenases to hepatic bile-acid-binding protein and an oxidoreductase of human colon cells (PMID 8573067).
  Prostaglandin D2 + NADPH + H+ => Prostaglandin F2 + NADP+; tissue liver; recombinant; pH 7.4, 25 °C; kcat 0.08 s^-1, Km(Prostaglandin D2) 2e-05 M, concentration(NADPH) 0.0001 M
  H+ + NADPH + Prostaglandin D2 => NADP+ + Prostaglandin F2; tissue liver; pH 7.4, 25 °C; kcat 0.04 s^-1, concentration(NADPH) 0.0001 M, Km(Prostaglandin D2) 1.2e-05 M